Curated chemical-gene interactions, Comparative Toxicogenomics Database
Organism: Mus musculus

The compound results in increased expression of mRNA:
- mt-Cytb, Gclc, Gclm, Gsr, Hmox1, Mterf1a, mt-Nd1, mt-Nd5, mt-Nd6, Polrmt (PMID 27277809)

Interactions in context:
- NFE2L2 protein affects the reaction [the compound results in increased expression of CYTB mRNA] (PMID 27277809)
- NFE2L2 protein affects the reaction [the compound results in increased expression of ND1 mRNA] (PMID 27277809)
- NFE2L2 protein affects the reaction [the compound results in increased expression of ND5 mRNA] (PMID 27277809)
- NFE2L2 protein affects the reaction [the compound results in increased expression of ND6 mRNA] (PMID 27277809)
- NFE2L2 protein affects the reaction [the compound results in increased expression of POLRMT mRNA] (PMID 27277809)

Effects on cell and tissue processes:
- the compound results in decreased ATP generation from ADP, in Mitochondria, Liver (PMID 26358042)
- the compound inhibits the reaction [1-Methyl-4-phenyl-1,2,3,6-tetrahydropyridine results in decreased dopamine biosynthetic process], in Corpus Striatum (PMID 27277809)
- NFE2L2 protein affects the reaction [the compound inhibits the reaction [1-Methyl-4-phenyl-1,2,3,6-tetrahydropyridine results in decreased dopamine biosynthetic process]], in Corpus Striatum (PMID 27277809)
- the compound inhibits the reaction [1-Methyl-4-phenyl-1,2,3,6-tetrahydropyridine results in increased neuron death], in Pars Compacta (PMID 27277809)
- NFE2L2 protein affects the reaction [the compound inhibits the reaction [1-Methyl-4-phenyl-1,2,3,6-tetrahydropyridine results in increased neuron death]], in Pars Compacta (PMID 27277809)
- the compound inhibits the reaction [carboxyatractyloside results in decreased positive regulation of mitochondrial depolarization], in Mitochondria, Liver (PMID 26358042)

Compound: citraconic acid (MeSH C073341)
